Transport systems of one family in the Transporter Classification Database (α-Type Channels).

DNA/protein translocase of phage Salmonella phage P22 (Perez et al., 2009).
Example: Viruses Caudovirales DNA/protein translocase of phage P22 gp7 (Q01074) gp16 (Q01146) gp20 (Q01076)
Substrates: protein polypeptide chain, deoxyribonucleic acid

Substrates: protein, deoxyribonucleic acid

This is The Phage P22 Injectisome (P22 Injectisome) Family (TC 1.A.45).